Disease: Congenital bilateral absence of vas deferens
KEGG disease H01033
Category: Congenital malformation

The condition of congenital bilateral absence of the vas deferens (CBAVD) causes obstructive azoospermia frequently seen in cystic fibrosis (CF) that is characterized by progressive lung disease, pancreatic dysfunction, elevated sweat electrolytes, and male infertility. In 80% of patients with CBAVD, mutations are identified in the cystic fibrosis transmembrane conductance regulator (CFTR) gene. Recently, mutations in ADGRG2 gene have been identified.

Genes:
- (CBAVD) CFTR (CF transmembrane conductance regulator)
- (CBAVDX) ADGRG2 (adhesion G protein-coupled receptor G2)

Pathways:
- ABC transporters (hsa02010)

Classification:
- Human diseases in ICD-11 classification > 20 Developmental anomalies > Structural developmental anomalies primarily affecting one body system > Structural developmental anomalies of the male genital system > LB57  Agenesis of vas deferens

Comment:
- Cystic fibrosis is described in H00218.

Cross-references:
- ICD-11: LB57
- MeSH: C535984
- OMIM: 277180 300985

References:
- Lissens W et al. Cystic fibrosis and infertility caused by congenital bilateral absence of the vas deferens and related clinical entities. Hum Reprod 11 Suppl 4:55-78; discussion 79-80 (1996) PMID:9147111
- Cuppens H and Cassiman JJ. CFTR mutations and polymorphisms in male infertility. Int J Androl 27:251-6 (2004) PMID:15379964 [description , gene]
- Gervais R et al. High frequency of the R117H cystic fibrosis mutation in patients with congenital absence of the vas deferens. N Engl J Med 328:446-7 (1993) PMID:8421472 [CFTR]
- Patat O et al. Truncating Mutations in the Adhesion G Protein-Coupled Receptor G2 Gene ADGRG2 Cause an X-Linked Congenital Bilateral Absence of Vas Deferens. Am J Hum Genet 99:437-42 (2016) PMID:27476656 [ADGRG2]
